Alkylating DNA damage induced by chemotherapeutic drugs

Organism: Homo sapiens
Source: Reactome R-HSA-9730737

This pathway describes how chemotherapeutic drugs commonly used in cancer treatment produce alkylating DNA damage that is repaired through the base excision repair (BER) pathway. For review, please refer to Fu et al. 2012.
PMID: 22237395

Part of: Base-Excision Repair, AP Site Formation

Steps (the source gives no order):

Reaction 1: Monofunctional chemotherapeutic alkylating drugs produce 7-methylguanine in dsDNA
Inputs: Triazenes + Double Strand DNA
Outputs: 7meG-dsDNA
Compartment: nucleoplasm
Alkylating chemotherapeutic drugs from the triazene group, dacarbazine (van Delft 1992), procarbazine (Wiestler et al. 1984 - study done in rats), temozolomide (Plummer et al. 2005), and streptozocin (streptozotocin) (Bennett and Pegg 1981 - study done in rats), produce N7-methylguanine adducts on double-stranded DNA (7meG-dsDNA). 7-methylguanine is the predominant methylation adduct produced by monofunctional alkylating chemotherapeutics, accounting for 60-80% of total alkylating lesions in DNA (reviewed by Fu et al. 2012).
Where:
  Triazenes = any of dacarbazine, procarbazine, streptozocin, temozolomide
  dacarbazine = dacarbazine [Guide to Pharmacology:9075]
  procarbazine = procarbazine [Guide to Pharmacology:7278]
  streptozocin = streptozocin [PubChem Compound:29327]
  temozolomide = temozolomide [Guide to Pharmacology:7301]
PMID: 15867241, 22237395, 6746716, 6454479, 1638694

Reaction 2: Monofunctional chemotherapeutic alkylating drugs produce 3-methyladenine in dsDNA
Inputs: Triazenes (procarbazine) + Double Strand DNA
Outputs: 3meA-dsDNA
Compartment: nucleoplasm
Alkylating chemotherapeutic drugs from the triazene group, dacarbazine (Braybrook et al. 2000), temozolomide (Deans and Tisdale 1992), and streptozocin (streptozotocin) (Bennett and Pegg 1981 - study was performed in rats), and probably procarbazine, produce 3-metyladenine adducts on DNA (3meA-dsDNA) (reviewed by Fu et al. 2012).
Where:
  Triazenes (procarbazine) = any of dacarbazine, temozolomide, streptozocin, procarbazine
PMID: 10663625, 22237395, 6454479, 1562991
Leads on, in another pathway, to: MPG glycosylase mediated recognition and binding of 3-methyladenine (in Recognition and association of DNA glycosylase with site containing an affected purine)